EC 2.1.1.169, tricetin 3',4',5'-O-trimethyltransferase (SABIO-RK enzyme)
Other names: S-adenosyl-L-methionine:tricetin 3',4',5'-O-trimethyltransferase; FOMT; TaOMT1; TaCOMT1; TaOMT2
Class: Transferases > Transferring one-carbon groups > Methyltransferases

Reactions measured:
- 2 S-Adenosyl-L-methionine + Tricetin <-> 2 S-Adenosyl-L-homocysteine + Tricin
- S-Adenosyl-L-methionine + 5-Hydroxyferulate <-> S-Adenosyl-L-homocysteine + Sinapate
- S-Adenosyl-L-methionine + Myricetin <-> S-Adenosyl-L-homocysteine + Laricitrin